Reaction: cis-dodec-5-enoyl-[acyl-carrier protein] (MNXM5679) + NADP(+) (MNXM5) = Trans-3-cis-5-dodecenoyl-[acyl-carrier protein] (MNXM5959) + NADPH (MNXM738702)
Not balanced or not checked.
Compounds:
- cis-dodec-5-enoyl-[acyl-carrier protein] (MNXM5679; seedM:cpd15415)
- NADP(+) (MNXM5; chebi:58349), C21H25N7O17P3, charge -3, SMILES NC(=O)C1=CC=C[N+]([C@@H]2O[C@H](COP(=O)([O-])OP(=O)([O-])OC[C@H]3O[C@@H](N4C=NC5=C4N=CN=C5N)[C@H](OP(=O)([O-])[O-])[C@@H]3O)[C@@H](O)[C@H]2O)=C1
- Trans-3-cis-5-dodecenoyl-[acyl-carrier protein] (MNXM5959; biggM:t3c5ddeceACP), C23H39N2O8PS*, charge -1, SMILES [*]OP(=O)([O-])OCC(C)(C)C(O)C(=O)NCCC(=O)NCCSC(=O)CC=C/C=C/CCCCCC
- NADPH (MNXM738702; chebi:57783), C21H26N7O17P3, charge -4, SMILES NC(=O)C1=CN([C@@H]2O[C@H](COP(=O)([O-])OP(=O)([O-])OC[C@H]3O[C@@H](N4C=NC5=C4N=CN=C5N)[C@H](OP(=O)([O-])[O-])[C@@H]3O)[C@@H](O)[C@H]2O)C=CC1

The same reaction in each source database:
- ModelSEED: NADPH + H+ + trans-3-cis-5-dodecenoyl-[acyl-carrier protein] = NADP + cis-dodec-5-enoyl-[acyl-carrier protein]

Names: enoyl-[acyl-carrier-protein] reductase (NADPH) (n-C12:1); EAR121y; enoyl-[acyl-carrier-protein] reductase (NADPH, Si-specific)
EC numbers: 1.3.1.10 (enoyl-[acyl-carrier-protein] reductase (NADPH, Si-specific))
Source identifiers: ModelSEED rxn08387
MetaNetX MNXR135778
